CD98-LAT2-ITGB1 complex

Organism: Homo sapiens

Subunits
Integrin beta-1 (ITGB1, UniProt P05556)
Large neutral amino acids transporter small subunit 2 (SLC7A8, UniProt Q9UHI5). Sodium-independent, high-affinity transport of small and large neutral amino acids such as alanine, serine, threonine, cysteine, phenylalanine, tyrosine, leucine, arginine and tryptophan, when associated with SLC3A2/4F2hc. Acts as an amino acid exchanger. Has higher affinity for L-phenylalanine than LAT1 but lower affinity for glutamine and serine. L-alanine is transported at physiological concentrations. Plays a role in basolateral (re)absorption of neutral amino acids. Involved in the uptake of methylmercury (MeHg) when administered as the L-cysteine or D,L-homocysteine complexes, and hence plays a role in metal ion homeostasis and toxicity. Involved in the cellular activity of small molecular weight nitrosothiols, via the stereoselective transport of L-nitrosocysteine (L-CNSO) across the transmembrane. Plays an essential role in the reabsorption of neutral amino acids from the epithelial cells to the bloodstream in the kidney